Pentose phosphate pathway

Organism: multiple species (generic pathway)
Source: PANTHER Pathway P02762

The Pentose Phosphate Cycle, also known as Hexose Monophosphate Pathway (HMP), is a pathway of glucose turnover alternative to glycolysis and occurs in most species. Its major function is the production of reducing equivalent (in form of NADPH) and of pentoses and tetroses for biosynthesis reactions (nucleoside and amino acid syntheses) in variable ratios.
Reference: Biochemiscal Pathways - An Atlas of Biochemistry and Molecular Biology Edited by Gerhard Michal
Reference: Biochemistry by Voet and Voet
Reference: Color Atlas of Biochemistry by Jan Koolman and Klaus-Heinrich Rohm

Steps (the source gives no order; links and order are inferred where one step's product is used by another):

Step 1: State transition
Inputs: NADP+ + D-Ribitol
Outputs: D-Ribulose + NADPH + H+
Enzyme or catalyst: Ribitol Dehydrogenase
Where:
  Ribitol Dehydrogenase: family of Arabidopsis thaliana At4g24050, At5g50130
Followed by: step 2

Step 2: State transition
Inputs: D-Ribulose + ATP
Outputs: D-Ribulose 5-P + ADP
Enzyme or catalyst: D-Ribulo Kinase
Where:
  D-Ribulo Kinase: family of Escherichia coli K-12 araB; Gloeobacter violaceus PCC 7421 prk
Followed by: step 13, step 10

Step 3: State transition
Inputs: Glucose + ATP
Outputs: Glucose 6-phosphate + ADP
Enzyme or catalyst: Hexokinase
Where:
  Hexokinase: family of Homo sapiens HK1, HK2, HKDC1; Drosophila melanogaster Hex-A; Macaca mulatta HKDC1, HK1, HK2; Mus musculus Hk1, Hkdc1, Hk2; Pan troglodytes HKDC1, HK2; Rattus norvegicus Hkdc1, Hk2; Saccharomyces cerevisiae S288C NGK1
Followed by: step 5, step 7

Step 4: State transition
Inputs: D-Ribose
Outputs: D-Ribose 5-P
Enzyme or catalyst: Ribo Kinase
Followed by: step 11, step 17

Step 5: State transition
Inputs: Glucose 6-phosphate
Outputs: BetaD-Fructose 6-phosphate
Enzyme or catalyst: Glucose-P-Isomerase
Where:
  Glucose-P-Isomerase: family of Homo sapiens GPI; Bos taurus GPI; Chlamydia trachomatis D/UW-3/CX pgi; Macaca mulatta GPI
Followed by: step 6, step 16

Step 6: State transition
Inputs: BetaD-Fructose 6-phosphate
Outputs: Glucose 6-phosphate
Followed by: step 5, step 7

Step 7: State transition
Inputs: NADP+ + Glucose 6-phosphate
Outputs: D-6-P Glucono 1,5-Lactone + NADPH + H+
Enzyme or catalyst: Glucose 6-P Dehydrogenase
Followed by: step 8

Step 8: State transition
Inputs: D-6-P Glucono 1,5-Lactone + H2O
Outputs: D-6-P Gluconate
Enzyme or catalyst: 6-P-Glucono Lactonase
Followed by: step 9

Step 9: State transition
Inputs: NADP+ + D-6-P Gluconate
Outputs: CO2 + D-Ribulose 5-P + NADPH + H+
Enzyme or catalyst: Gluconate Dehydrogenase
Where:
  Gluconate Dehydrogenase: family of Homo sapiens PGD; Bos taurus PGD; Canis lupus familiaris PGD; Dictyostelium discoideum gnd; Macaca mulatta PGD; Monodelphis domestica F7DHT9; Mus musculus Pgd; Ornithorhynchus anatinus PGD; Saccharomyces cerevisiae S288C GND1
Followed by: step 13, step 10

Step 10: State transition
Inputs: D-Ribulose 5-P
Outputs: D-Ribose 5-P
Enzyme or catalyst: Ribulose 5-P Isomerase
Where:
  Ribulose 5-P Isomerase: family of Homo sapiens RPIA; Drosophila melanogaster Rpi; Escherichia coli K-12 rpiA, araD; Mus musculus Rpia; Rattus norvegicus Rpia; Saccharomyces cerevisiae S288C RKI1
Followed by: step 11, step 17

Step 11: State transition
Inputs: D-Ribose 5-P
Outputs: D-SedoHeptulose 7-P
Enzyme or catalyst: Transketolase
Where:
  Transketolase: family of Homo sapiens TKT; Escherichia coli K-12 tktA; Macaca mulatta TKT; Mus musculus Tkt; Pan troglodytes TKT; Rattus norvegicus Tkt; Saccharomyces cerevisiae S288C TKL1
Followed by: step 18, step 12

Step 12: State transition
Inputs: D-SedoHeptulose 7-P
Outputs: BetaD-Fructose 6-phosphate
Enzyme or catalyst: Transaldolase
Where:
  Transaldolase: family of Homo sapiens TALDO1; Aquifex aeolicus VF5 tal; Bos taurus TALDO1; Escherichia coli K-12 fsaB; Macaca mulatta TALDO1; Mus musculus Taldo1; Pan troglodytes TALDO1; Rattus norvegicus Taldo1; Thermotoga maritima MSB8 tal
Followed by: step 6, step 16

Step 13: State transition
Inputs: D-Ribulose 5-P
Outputs: D-Xylulose 5-P
Enzyme or catalyst: Ribulose_P-3 Epimerase
Followed by: step 14

Step 14: State transition
Inputs: D-Xylulose 5-P
Outputs: D-Glyceraldehyde 3-P
Enzyme or catalyst: Transketolase
Followed by: step 15

Step 15: State transition
Inputs: D-Glyceraldehyde 3-P
Outputs: D-Erythrose 4-P
Enzyme or catalyst: Transketolase

Step 16: State transition
Inputs: BetaD-Fructose 6-phosphate
Outputs: D-Erythrose 4-P
Enzyme or catalyst: Transketolase

Step 17: State transition
Inputs: D-Ribose 5-P + ATP
Outputs: Alpha_-D-5-P-Ribosyl-PP + ADP
Enzyme or catalyst: Ribose-P Pyrophospho Kinase

Step 18: State transition
Inputs: D-SedoHeptulose 7-P
Outputs: D-Erythrose 4-P

Members (8): GPI, HK1, HK2, HKDC1, PGD, RPIA, TALDO1, TKT